Organism: Mycobacterium tuberculosis (strain CDC 1551 / Oshkosh)

Member: Trehalose-6-phosphate synthase, gene otsA (MT3594), UniProt P9WN10, EC 2.4.1.15, 2.4.1.347
  ADP-alpha-D-glucose + D-glucose 6-phosphate = alpha,alpha-trehalose 6-phosphate + ADP + H(+) [RHEA:53880]
  CDP-alpha-D-glucose + D-glucose 6-phosphate = alpha,alpha-trehalose 6-phosphate + CDP + H(+) [RHEA:53884]
  GDP-alpha-D-glucose + D-glucose 6-phosphate = alpha,alpha-trehalose 6-phosphate + GDP + H(+) [RHEA:14605]
  TDP-alpha-D-glucose + D-glucose 6-phosphate = 5-methyl-UDP + alpha,alpha-trehalose 6-phosphate + H(+) [RHEA:53888]
  D-glucose 6-phosphate + UDP-alpha-D-glucose = alpha,alpha-trehalose 6-phosphate + UDP + H(+) [RHEA:18889]
  Evidence for the pathway: by similarity
Member: Trehalose-phosphate phosphatase, gene otsB (MT3482), UniProt P9WFZ4, EC 3.1.3.12
  alpha,alpha-trehalose 6-phosphate + H2O = alpha,alpha-trehalose + phosphate [RHEA:23420]
  Cofactors: Mn(2+), Mg(2+)
  Function: Removes the phosphate from trehalose 6-phosphate to produce free trehalose.
Member: Malto-oligosyltrehalose trehalohydrolase, gene treZ (MT1613), UniProt P9WQ22, EC 3.2.1.141
  hydrolysis of (1->4)-alpha-D-glucosidic linkage in 4-alpha-D-[(1->4)-alpha-D-glucanosyl]n trehalose to yield trehalose and (1->4)-alpha-D-glucan.
  Location: Cytoplasm
  Function: Is involved in the biosynthesis of trehalose but not in that of capsular glucan and glycogen.

Pathway: trehalose biosynthesis (glycan biosynthesis) in Mycobacterium tuberculosis (strain CDC 1551 / Oshkosh).
